EC 1.1.1.133: dTDP-4-dehydrorhamnose reductase (BRENDA)
Reaction: dTDP-beta-L-rhamnose + NADP+ = dTDP-4-dehydro-beta-L-rhamnose + NADPH + H+
Class: Oxidoreductases > Acting on the CH-OH group of donors > With NAD+ or NADP+ as acceptor
Synonyms: 4-ketoreductase, Agl14, bifunctional UDP-4-keto-6-deoxy-D-glucose epimerase/reductase, dTDP-4-dehydrorhamnose reductase, dTDP-4-keto-L-rhamnose reductase, dTDP-4-keto-rhamnose reductase, dTDP-4-ketorhamnose reductase, dTDP-6-deoxy-L-lyxo-4-hexulose reductase, dTDP-6-deoxy-L-mannose dehydrogenase, dTDP-L-rhamnose synthetase, gacA, PP_1784, RfbD, RmlD, Ss-RmlD, TDP-4-keto-rhamnose reductase, TDP-4-ketorhamnose reductase, thymidine diphosphate-4-dehydrorhamnose reductase, thymidine diphosphate-6-deoxy-L-talose, thymidine diphospho-4-ketorhamnose reductase, UGER
BRENDA pathways: dTDPLrhamnose biosynthesis
KEGG pathways: Biosynthesis of secondary metabolites; Polyketide sugar unit biosynthesis; Streptomycin biosynthesis
MetaCyc pathways: dTDP-beta-L-rhamnose biosynthesis

Protein in Salmonella enterica: studied in [Giraud 1999]; serovar typhimurium LT2 [Graninger 1999]; sedovar typhimurium [Blankenfeldt 2002]; serovar typhimurium, LT2, gene rmlD [Elling 2005]
Natural substrates and products in Salmonella enterica: dTDP-6-deoxy-L-lyxo-4-hexulose + NADPH -> dTDP-L-rhamnose + NADP+ (synthesis of L-rhamnose precurser dTDP-L-rhamnose, essential cell wall component of pathogenic bacteria) [Giraud 1999]; dTDP-6-deoxy-L-mannose + NADP+ -> dTDP-4-dehydro-6-deoxy-L-mannose + NADPH (biosynthetic pathway, overview) [Elling 2005]
Substrates and products in Salmonella enterica: dTDP-4-dehydro-6-deoxy-D-glucose + NADH + H+ -> dTDP-beta-L-rhamnose + NAD+ [Graninger 1999]; dTDP-6-deoxy-L-lyxo-4-hexulose + NAD(P)H <=> dTDP-L-rhamnose + NAD(P)+ [Graninger 1999]; dTDP-6-deoxy-L-mannose + NADP+ -> dTDP-4-dehydro-6-deoxy-L-mannose + NADPH [Elling 2005]
Cofactors in Salmonella enterica: NADPH [Giraud 1999, Graninger 1999]; NAD+ [Graninger 1999]; NADH (preferred) [Graninger 1999]; NADP+ [Graninger 1999, Elling 2005]
Metals and ions in Salmonella enterica: Mg2+ (situated at dimer interface) [Blankenfeldt 2002]
Inhibitors (-) in Salmonella enterica: EDTA (up to 0.3 mM, 70% loss of enzyme activity) [Graninger 1999]; full activity restored with up to 0.3 mM MgCl2 [Graninger 1999]
KM in Salmonella enterica: 0.106 mM for NADH (+/-0.018, pH 7.0) [Graninger 1999]; 0.21 mM for NADH (+/-0.004, pH 7.0) [Graninger 1999]
kcat in Salmonella enterica: 25 s-1 for NADH (+/-48) [Graninger 1999]; 29 s-1 for NADPH (+/-66) [Graninger 1999]
Specific activity in Salmonella enterica: 44 µmol/min/mg [Graninger 1999]
Molecular weight in Salmonella enterica: 32500 Da (HPLC) [Giraud 1999]; 32540 Da (mass spectrometry, native protein) [Giraud 1999]; 32560 Da (deduced from sequence) [Giraud 1999]; 32730 Da (mass spectrometry, selenomethionine-enriched protein) [Giraud 1999]; 49500 Da (light-scattering) [Giraud 1999]; 32600 Da (calculated from nucleotide sequence data) [Graninger 1999]; 34800 Da (SDS-PAGE) [Graninger 1999]; 41500 Da (gel filtration) [Graninger 1999]
pH optimum in Salmonella enterica: 6.5 (reduction of dTDP-6-deoxy-L-lyxo-4-hexulose) [Graninger 1999]; 10 (oxidation of dTDP-L-rhamnose) [Graninger 1999]; 7.8 (assay at) [Elling 2005]
Temperature optimum in Salmonella enterica: 30 °C (assay at) [Elling 2005]
pH stability in Salmonella enterica: 7 (37°C, 20 min, 75% activity loss) [Graninger 1999]
Thermal stability in Salmonella enterica: 30 °C (stable below) [Graninger 1999]; 37 °C (pH 7.0, 75% activity loss) [Graninger 1999]
Storage in Salmonella enterica: -20°C, 44% glycerol [Graninger 1999]
Crystal structure in Salmonella enterica: sitting drop vapour-diffusion method, 6 d [Giraud 1999]; apo-enzyme, and in complex with NADH, NADPH or NADPH/dTDP-L-rhamnose [Blankenfeldt 2002]
Cloning in Salmonella enterica: native overexpressed in Escherichia coli BL21(DE3) and selenomethionine-enriched in B834(lambdaDE3) [Giraud 1999]; overexpressed in Escherichia coli BL21(lambdaDE3) [Graninger 1999]; gene rmlD, expression in Escherichia coli strain BL21(DE3) [Elling 2005]
Purification in Salmonella enterica: anion-exchange, hydrophobic chromatography [Giraud 1999]; affinity and ion exchange chromatography [Graninger 1999]
Application in Salmonella enterica: synthesis (development and evaluation of a modular system for large scale production of important dTDP-activated deoxyhexoses from dTMP and sucrose, overview) [Elling 2005]
Names used in Salmonella enterica: dTDP-6-deoxy-L-lyxo-4-hexulose reductase [Giraud 1999]; dTDP-4-dehydrorhamnose reductase [Graninger 1999]; thymidine diphosphate-4-dehydrorhamnose reductase [Graninger 1999]; RmlD [Blankenfeldt 2002, Elling 2005]; 4-ketoreductase [Elling 2005]

Protein in Arabidopsis thaliana: NRS/ER (Q9LQ04) (bifunctional 3,5-epimerase/4-keto reductase) [Watt 2004]
Substrates and products in Arabidopsis thaliana: dTDP-4-dehydro-6-deoxy-D-glucose + NADH + H+ -> dTDP-beta-L-rhamnose + NAD+ (40% of the rate with NADPH) [Watt 2004]; dTDP-4-dehydro-6-deoxy-D-glucose + NADPH -> dTDP-beta-L-rhamnose + NADP+ [Watt 2004]; no substrate: GDP-4-keto-6-deoxy-mannose, UDP-glucose, dTDP-glucose, UDP-xylose, GDP-fucose [Watt 2004]; UDP-4-dehydro-6-deoxy-D-glucose + NADPH -> UDP-beta-L-rhamnose + NADP+ [Watt 2004]
Cofactors in Arabidopsis thaliana: NADH [Watt 2004]; NADPH [Watt 2004]
Inhibitors (-) in Arabidopsis thaliana: not inhibitory: MgCl2, CaCl2, EDTA at 10mM [Watt 2004]
KM in Arabidopsis thaliana: 0.009 mM for NADPH (pH 8.5, 30°C) [Watt 2004]; 0.0169 mM for dTDP-4-keto-6-deoxy-D-glucose (pH 8.5, 30°C) [Watt 2004]
Source tissue in Arabidopsis thaliana: flower [Watt 2004]; leaf [Watt 2004]; present in all tissues examined [Watt 2004]; root [Watt 2004]
Subunits in Arabidopsis thaliana: x * 35500, deduced from gene sequence, x * 35000, SDS-PAGE [Watt 2004]
Molecular weight in Arabidopsis thaliana: 35000 Da (x * 35500, deduced from gene sequence, x * 35000, SDS-PAGE) [Watt 2004]; 35500 Da (x * 35500, deduced from gene sequence, x * 35000, SDS-PAGE) [Watt 2004]
pH range in Arabidopsis thaliana: 5.5-7.5 [Watt 2004]
Temperature optimum in Arabidopsis thaliana: 30 °C [Watt 2004]
Temperature range in Arabidopsis thaliana: 45 °C (about 35% of maximum activity) [Watt 2004]
Storage in Arabidopsis thaliana: -20°C, repeated freezing and thawing, loss of more than 60% of activity [Watt 2004]
Purification in Arabidopsis thaliana: recombinant enzyme [Watt 2004]

Protein in Streptococcus sp.: studied in [van der Beek 2015]
Natural substrates and products in Streptococcus sp.: dTDP-beta-L-rhamnose + NADP+ -> dTDP-4-dehydro-beta-L-rhamnose + NADPH + H+ [van der Beek 2015]
Substrates and products in Streptococcus sp.: dTDP-alpha-D-glucose + NADP+ -> ? [van der Beek 2015]
Cofactors in Streptococcus sp.: NADP+ [van der Beek 2015]
Metals and ions in Streptococcus sp.: the enzyme does not require metal for its activity [van der Beek 2015]
KM in Streptococcus sp.: 0.37 mM for dTDP-alpha-D-glucose (at pH 7.5, temperature not specified in the publication) [van der Beek 2015]
Subunits in Streptococcus sp.: monomer (1 * 27500, SDS-PAGE) [van der Beek 2015]; monomer (1 * 32000, calculated from amino acid sequence) [van der Beek 2015]
Molecular weight in Streptococcus sp.: 27500 Da (1 * 27500, SDS-PAGE) [van der Beek 2015]; 32000 Da [van der Beek 2015]
Crystal structure in Streptococcus sp.: hanging drop vapor diffusion method, using 12.5% (w/v) PEG 1000, 12.5% (w/v) PEG 3350, 12.5% (v/v) 2-methyl-2,4-pentanediol, 0.02 M of each carboxylic acid (0.2 M sodium formate, 0.2 M ammonium acetate, 0.2 M trisodium citrate, 0.2 M sodium potassium L-tartrate, 0.2 M sodium oxamate) and 0.1 M MES/imidazole pH 6.5 [van der Beek 2015]
Cloning in Streptococcus sp.: expressed in Escherichia coli BL21(DE3) cells [van der Beek 2015]
Purification in Streptococcus sp.: HisTrap column chromatography and Superdex 75 gel filtration [van der Beek 2015]
Names used in Streptococcus sp.: dTDP-4-dehydrorhamnose reductase [van der Beek 2015]; gacA [van der Beek 2015]; RmlD [van der Beek 2015]

Protein in Acanthamoeba polyphaga Mimivirus: E3VXL5 (gene L780) [Parakkottil Chothi 2010]
Substrates and products in Acanthamoeba polyphaga Mimivirus: UDP-4-keto-6-deoxy-D-glucose + NADPH + H+ -> UDP-L-rhamnose + NADP+ (product: product identification by electrospray ionization-mass spectrometry and gas chromatography mass spectrometry) [Parakkottil Chothi 2010]
Cofactors in Acanthamoeba polyphaga Mimivirus: NADPH (specific) [Parakkottil Chothi 2010]
Metals and ions in Acanthamoeba polyphaga Mimivirus: divalent metal ions do not alter activity [Parakkottil Chothi 2010]
KM in Acanthamoeba polyphaga Mimivirus: 1.83 mM for UDP-4-keto-6-deoxy-D-glucose (25°C, pH 7.5) [Parakkottil Chothi 2010]
Specific activity in Acanthamoeba polyphaga Mimivirus: 0.0011 µmol/min/mg (25°C, pH 7.5) [Parakkottil Chothi 2010]
Subunits in Acanthamoeba polyphaga Mimivirus: monomer or dimer (x * 33000, UGER, SDS-PAGE) [Parakkottil Chothi 2010]
Molecular weight in Acanthamoeba polyphaga Mimivirus: 33000 Da (x * 33000, UGER, SDS-PAGE) [Parakkottil Chothi 2010]; 47000 Da (gel filtration) [Parakkottil Chothi 2010]
pH optimum in Acanthamoeba polyphaga Mimivirus: 7.5-8.5 [Parakkottil Chothi 2010]
Thermal stability in Acanthamoeba polyphaga Mimivirus: 42 °C (stable for 30 min) [Parakkottil Chothi 2010]
Cloning in Acanthamoeba polyphaga Mimivirus: gene L780, transcription profiling of UGER, phylogenetic analysis [Parakkottil Chothi 2010]
Names used in Acanthamoeba polyphaga Mimivirus: bifunctional UDP-4-keto-6-deoxy-D-glucose epimerase/reductase [Parakkottil Chothi 2010]; UGER [Parakkottil Chothi 2010]

Protein in Bacillus anthracis: rfbD (A0A6L7H7R4) [Law 2017]
Natural substrates and products in Bacillus anthracis: dTDP-4-dehydro-beta-L-rhamnose + NADPH + H+ -> dTDP-beta-L-rhamnose + NADP+ (enzyme in the dTDP-beta-L-rhamnose-biosynthetic pathway) [Law 2017]
Substrates and products in Bacillus anthracis: dTDP-4-dehydro-beta-L-rhamnose + NADPH + H+ -> dTDP-beta-L-rhamnose + NADP+ [Law 2017]
Cofactors in Bacillus anthracis: NADPH (based on our structural comparison of the enzyme (RfbD) with its homologs, it is found that RfbD is likely to utilize either NAD(H) or NADP(H) as a coenzyme) [Law 2017]
Metals and ions in Bacillus anthracis: does not require Mg2+ for activity [Law 2017]
Function in Bacillus anthracis: drug target (the dTDP-beta-L-rhamnose-biosynthetic pathway is absent in humans, which make them ideal targets for therapeutic development to combat pathogens (e.g. Bacillus anthracis, the causative agent of the deadly disease Anthrax)) [Law 2017]; metabolism (enzyme in the dTDP-beta-L-rhamnose-biosynthetic pathway) [Law 2017]
Subunits in Bacillus anthracis: monomer [Law 2017]
Crystal structure in Bacillus anthracis: vapor diffusion sitting drop method, the 2.65 A resolution crystal structure of the enzyme in complex with NADP+ [Law 2017]
Cloning in Bacillus anthracis: expression in Escherichia coli BL21(DE3) [Law 2017]
Names used in Bacillus anthracis: dTDP-4-dehydrorhamnose reductase [Law 2017]; RfbD [Law 2017]

Protein in Mycobacterium tuberculosis: studied in [Wang 2011]
Inhibitors (-) in Mycobacterium tuberculosis: 2,6,7-trihydroxy-9-(2-hydroxyphenyl)-3H-xanthen-3-one [Wang 2011]; 2,6,7-trihydroxy-9-methyl-3H-xanthen-3-one [Wang 2011]; 2,6,7-trihydroxy-9-phenyl-3H-xanthen-3-one [Wang 2011]; 5-ethenyl-1-methyl-9,10-dihydrophenanthrene-2,7-diol [Wang 2011]
IC50 in Mycobacterium tuberculosis: 0.0009 mM for 2,6,7-trihydroxy-9-phenyl-3H-xanthen-3-one (pH and temperature not specified in the publication) [Wang 2011]; 0.0015 mM for 2,6,7-trihydroxy-9-methyl-3H-xanthen-3-one (pH and temperature not specified in the publication) [Wang 2011]; 0.0021 mM for 2,6,7-trihydroxy-9-(2-hydroxyphenyl)-3H-xanthen-3-one (pH and temperature not specified in the publication) [Wang 2011]; 0.0025 mM for 5-ethenyl-1-methyl-9,10-dihydrophenanthrene-2,7-diol (pH and temperature not specified in the publication) [Wang 2011]
Names used in Mycobacterium tuberculosis: dTDP-6-deoxy-L-lyxo-4-hexulose reductase [Wang 2011]; RmlD [Wang 2011]

Protein in Aggregatibacter actinomycetemcomitans: Y4, NCTC 9710 [Nakano 2000]
Substrates and products in Aggregatibacter actinomycetemcomitans: dTDP-6-deoxy-L-lyxo-4-hexulose + NADPH -> dTDP-L-rhamnose + NADP+ [Nakano 2000]
Cofactors in Aggregatibacter actinomycetemcomitans: NADPH [Nakano 2000]
Molecular weight in Aggregatibacter actinomycetemcomitans: 31900 Da (Y4 rmlD gene product, SDS-PAGE) [Nakano 2000]; 32400 Da (NCTC 9710 rmlD gene product, SDS-PAGE) [Nakano 2000]
Storage in Aggregatibacter actinomycetemcomitans: -20°C, purified protein, 50% glycerol [Nakano 2000]
Cloning in Aggregatibacter actinomycetemcomitans: overexpression in Escherichia coli DH5alpha, ER2566, BL21(DE3) [Nakano 2000]
Purification in Aggregatibacter actinomycetemcomitans: chromatography [Nakano 2000]
Names used in Aggregatibacter actinomycetemcomitans: dTDP-6-deoxy-L-lyxo-4-hexulose reductase [Nakano 2000]; thymidine diphosphate-6-deoxy-L-talose [Nakano 2000]

Protein in Mesorhizobium loti: studied in [Kang 2005]
Natural substrates and products in Mesorhizobium loti: dTDP-6-deoxy-L-mannose + NADP+ -> dTDP-4-dehydro-6-deoxy-L-mannose + NADPH [Kang 2005]
Cofactors in Mesorhizobium loti: NADP+ [Kang 2005]
Cloning in Mesorhizobium loti: expression in Escherichia coli [Kang 2005]
Application in Mesorhizobium loti: synthesis (six enzymes, including the dTDP-4-keto-rhamnose reductase, are involved in the pathway and are prepared by recombinant expression in Escherichia coli for large scale production of O-antigen precursor sTDP-L-rhamnose in a one-pot reaction, overview) [Kang 2005]
Names used in Mesorhizobium loti: dTDP-4-keto-rhamnose reductase [Kang 2005]

Protein in Haloferax volcanii: agl14 (D4GU71) [Kaminski 2014]
Natural substrates and products in Haloferax volcanii: dTDP-beta-L-rhamnose + NADP+ -> dTDP-4-dehydro-beta-L-rhamnose + NADPH + H+ [Kaminski 2014]
Cofactors in Haloferax volcanii: NADP+ [Kaminski 2014]
Names used in Haloferax volcanii: Agl14 [Kaminski 2014]; dTDP-4-dehydrorhamnose reductase [Kaminski 2014]; RmlD [Kaminski 2014]

Protein in Pseudomonas aeruginosa: ATCC 7700 [Melo 1968]
Substrates and products in Pseudomonas aeruginosa: dTDP-4-dehydro-6-deoxy-D-glucose + NADPH + H+ -> dTDP-L-rhamnose + NADP+ [Melo 1968]
Thermal stability in Pseudomonas aeruginosa: 50 °C (NADPH more than NADP+ prevents heat denaturation during 5 and 8 min) [Melo 1968]
Stability in Pseudomonas aeruginosa: NADPH and to a lesser degree NADP+ prevent denaturation at 50°C, NAD+ and NADH are less effective [Melo 1968]
Purification in Pseudomonas aeruginosa: ammonium sulfate precipitation, affinity chromatography, co-purification of enzyme I and II [Melo 1968]

Protein in Escherichia coli: K12 [Giraud 1999]; O45 [Nakano 2000]
Natural substrates and products in Escherichia coli: dTDP-6-deoxy-L-lyxo-4-hexulose + NADPH -> dTDP-L-rhamnose + NADP+ (synthesis of L-rhamnose precurser dTDP-L-rhamnose, essential cell wall component of pathogenic bacteria) [Giraud 1999]
Cofactors in Escherichia coli: NADPH [Giraud 1999, Nakano 2000]

Protein in Shigella flexneri / Streptomyces mutans / Xanthomonas campestris: studied in [Giraud 1999]
Natural substrates and products in Shigella flexneri / Streptomyces mutans / Xanthomonas campestris: dTDP-6-deoxy-L-lyxo-4-hexulose + NADPH -> dTDP-L-rhamnose + NADP+ (synthesis of L-rhamnose precurser dTDP-L-rhamnose, essential cell wall component of pathogenic bacteria) [Giraud 1999]
Cofactors in Shigella flexneri / Streptomyces mutans / Xanthomonas campestris: NADPH [Giraud 1999]

Protein in Escherichia coli O45: O45 [Nakano 2000]

Substrates and products in Aggregatibacter actinomycetemcomitans NCTC 9710: dTDP-6-deoxy-L-lyxo-4-hexulose + NADPH -> dTDP-L-rhamnose + NADP+ [Nakano 2000]

References:
[Melo 1968] Melo, A.; Glaser, L. The mechanism of 6-deoxyhexose synthesis. II. Conversion of deoxythymidine diphosphate 4-keto-6-deoxy-D-glucose to deoxythymidine diphosphate L-rhamnose (1968), J. Biol. Chem., 243, 1475-1478.
[Giraud 1999] Giraud, M.F.; McMiken, H.J.; Leonard, G.A.; Messner, P.; Whitfield, C.; Naismith, J.H. Overexpression, purification, crystallization and preliminary structural study of dTDP-6-deoxy-L-lyxo-4-hexulose reductase (RmlD), the fourth enzyme of the dTDP-L-rhamnose synthesis pathway, from Salmonella enterica serovar typhimurium (1999), Acta Crystallogr. Sect. D, 55, 2043-2046.
[Nakano 2000] Nakano, Y.; Suzuki, N.; Yoshida, Y.; Nezu, T.; Yamashita, Y.; Koga, T. Thymidine diphosphate-6-deoxy-L-lyxo-4-hexulose reductase synthesizing dTDP-6-deoxy-L-talose from Actinobacillus actinomycetemcomitans (2000), J. Biol. Chem., 275, 6806-6812.
[Graninger 1999] Graninger, M.; Nidetzky, B.; Heinrichs, D.E.; Whitfield, C.; Messner, P. Characterization of dTDP-4-dehydrorhamnose 3,5-epimerase and dTDP-4-dehydrorhamnose reductase, required for dTDP-L-rhamnose biosynthesis in Salmonella enterica serovar typhimurium LT2 (1999), J. Biol. Chem., 274, 25069-25077.
[Watt 2004] Watt, G.; Leoff, C.; Harper, A.D.; Bar-Peled, M. A bifunctional 3,5-epimerase/4-keto reductase for nucleotide-rhamnose synthesis in Arabidopsis (2004), Plant Physiol., 134, 1337-1346.
[Blankenfeldt 2002] Blankenfeldt, W.; Kerr, I.D.; Giraud, M.F.; McMiken, H.J.; Leonard, G.; Whitfield, C.; Messner, P.; Graninger, M.; Naismith, J.H. Variation on a theme of SDR: dTDP-6-deoxy-L-lyxo-4-hexulose reductase (RmlD) shows a new Mg2+-dependent dimerization mode (2002), Structure, 10, 773-786.
[Elling 2005] Elling, L.; Rupprath, C.; Gunther, N.; Romer, U.; Verseck, S.; Weingarten, P.; Drager, G.; Kirschning, A.; Piepersberg, W. An enzyme module system for the synthesis of dTDP-activated deoxysugars from dTMP and sucrose (2005), ChemBioChem, 6, 1423-1430.
[Kang 2005] Kang, Y.; Yang, Y.; Lee, K.; Lee, S.; Sohng, J.K.; Lee, H.C.; Liou, K.; Kim, B. Preparative synthesis of dTDP-L-rhamnose through combined enzymatic pathways (2005), Biotechnol. Bioeng., 93, 21-27.
[Parakkottil Chothi 2010] Parakkottil Chothi, M.; Duncan, G.; Armirotti, A.; Abergel, C.; Gurnon, J.; Van Etten, J.; Bernardi, C.; Damonte, G.; Tonetti, M. Identification of an L-rhamnose synthetic pathway in two nucleocytoplasmic large DNA viruses (2010), J. Virol., 84, 8829-8838.
[Wang 2011] Wang, Y.; Hess, T.N.; Jones, V.; Zhou, J.Z.; McNeil, M.R.; Andrew McCammon, J. Novel inhibitors of Mycobacterium tuberculosis dTDP-6-deoxy-L-lyxo-4-hexulose reductase (RmlD) identified by virtual screening (2011), Bioorg. Med. Chem. Lett., 21, 7064-7067.
[van der Beek 2015] van der Beek, S.L.; Le Breton, Y.; Ferenbach, A.T.; Chapman, R.N.; van Aalten, D.M.; Navratilova, I.; Boons, G.J.; McIver, K.S.; van Sorge, N.M.; Dorfmueller, H.C. GacA is essential for group A Streptococcus and defines a new class of monomeric dTDP-4-dehydrorhamnose reductases (RmlD) (2015), Mol. Microbiol., 98, 946-962.
[Kaminski 2014] Kaminski, L.; Eichler, J. Haloferax volcanii N-glycosylation: delineating the pathway of dTDP-rhamnose biosynthesis (2014), PLoS ONE, 9, e97441.
[Law 2017] Law, A.; Stergioulis, A.; Halavaty, A.S.; Minasov, G.; Anderson, W.F.; Kuhn, M.L. Structure of the Bacillus anthracis dTDP-L-rhamnose-biosynthetic enzyme dTDP-4-dehydrorhamnose reductase (RfbD) (2017), Acta Crystallogr. Sect. F, 73, 644-650 .